Organism: Mus musculus
Assembly: Heterodimer

Components:
Pparg (Peroxisome proliferator-activated receptor gamma, UniProt P37238), 1 copy
Ncoa2 (Nuclear receptor coactivator 2, UniProt Q61026), 1 copy

Ligands: Fatty acid (CHEBI:35366)
PDB structures: 1wm0
Evidence: biological system reconstruction evidence by experimental evidence from mixed species used in manual assertion (ECO:0005543)
References: PMID 15258145

Complex: PPARgamma-NCOA2 activated nuclear receptor complex
Complex Portal accession: CPX-703
Also called: NR1C3-NCOA2 complex; PPARG-SRC2 complex

Member of the nuclear receptor family of ligand-regulated transcription factor complexes controlling the expression of numerous genes with a role in cellular differentiation, proliferation and apoptosis. PPARgamma binds to fatty acids and their metabolites and serves as a key regulator of adipocyte differentation and glucose homeostasis. The effects of ligands on PPARgamma, RXR, and other nuclear receptors are mediated through the ligand-binding domain (LBD). Upon ligand binding, the LBD undergoes a conformational change that results in the release of corepressors, the recruitment of coactivators (e.g. NCOA2), and the activation of transcription.

Properties: Coactivator NCOA2 contains an LXXLL motif (where X is any amino acid) which forms strong ligand-dependent interactions with certain nuclear receptors.

Gene Ontology: positive regulation of adipose tissue development (GO:1904179); transcription factor activity, sequence-specific DNA binding (GO:0003700); fatty acid binding (GO:0005504); peroxisome proliferator activated receptor signaling pathway (GO:0035357); mRNA transcription from RNA polymerase II promoter (GO:0042789); positive regulation of transcription from RNA polymerase II promoter (GO:0045944); RNA polymerase II transcription factor complex (GO:0090575); regulation of cellular response to insulin stimulus (GO:1900076)